Participants:
- [(2->6)-alpha-D-glucosyl-(1->4)-N-acetyl-alpha-D-neuraminosyl](n): POLYMER:14318; formula H2O(C17H26NO13)n, charge (0)(-1)n; polymer of CHEBI:139287
- n x acetyl-CoA [acetyl-CoA(4−)]: CHEBI:57288; formula C23H34N7O17P3S, charge -4; SMILES CC(=O)SCCNC(=O)CCNC(=O)[C@H](O)C(C)(C)COP(=O)([O-])OP(=O)([O-])OC[C@H]1O[C@@H](n2cnc3c(N)ncnc32)[C@H](O)[C@@H]1OP(=O)([O-])[O-]
- [(2->6)-alpha-D-glucosyl-(1->4)-N,7-O-diacetyl-alpha-D-neuraminosyl](n): POLYMER:14319; formula H2O(C19H28NO14)n, charge (0)(-1)n; polymer of CHEBI:139288
- n x CoA [coenzyme A(4−)]: CHEBI:57287; formula C21H32N7O16P3S, charge -4; SMILES CC(C)(COP(=O)([O-])OP(=O)([O-])OC[C@H]1O[C@@H](n2cnc3c(N)ncnc32)[C@H](O)[C@@H]1OP(=O)([O-])[O-])[C@@H](O)C(=O)NCCC(=O)NCCS
Status: approved, chemically balanced.

Enzymes curated in Swiss-Prot (1 proteins, 1 organisms):
- Neisseria meningitidis: oatWY, Polysialic acid O-acetyltransferase (Q93S40; experimental; PMID:19525232)

Literature: PMID:19525232

These participants make up RHEA:55848: [(2->6)-alpha-D-glucosyl-(1->4)-N-acetyl-alpha-D-neuraminosyl](n) + n acetyl-CoA = [(2->6)-alpha-D-glucosyl-(1->4)-N,7-O-diacetyl-alpha-D-neuraminosyl](n) + n CoA
